Pyridoxal 5'-phosphate biosynthesis in Exiguobacterium artemiae (strain DSM 17290 / CCUG 55495 / CIP 109462 / JCM 13490 / 255-15) (Exiguobacterium sibiricum)

Class: Cofactor biosynthesis

Member: Pyridoxal 5'-phosphate synthase subunit PdxT, gene pdxT (Exig_0011), UniProt B1YGC2, EC 4.3.3.6, 3.5.1.2
  aldehydo-D-ribose 5-phosphate + D-glyceraldehyde 3-phosphate + L-glutamine = pyridoxal 5'-phosphate + L-glutamate + phosphate + 3 H2O + H(+) [RHEA:31507]
  L-glutamine + H2O = L-glutamate + NH4(+) [RHEA:15889]
  Function: Catalyzes the hydrolysis of glutamine to glutamate and ammonia as part of the biosynthesis of pyridoxal 5'-phosphate. The resulting ammonia molecule is channeled to the active site of PdxS.
  Evidence for the pathway: by sequence model
